Clomazone: biotransformation pathway (enviPath, EAWAG-SOIL)

Aerobic metabolism studies were performed in 6 different soils: 2 sandy loams, 2 silt loams, a silty clay loam and a clay loam. Clomazone was readily mineralised in the silty and sandy loams, but to a lesser degree inthe clayey loams (in particulare at low temperatures). Soil bound residues accounted for between 1.1 and 30.6% of applied radioactivity, and was found to be dependent on both extraction methods, temperature and the position of the 14C-label, the latter indicating some degree of degradation before incorporation into the soil. The parent compound decreased with between 14.9 and 99.2% in the experiments. No major metabolite exceeding 10% of the active substance was detected under aerobic conditions in the laboratory soil metabolism studies. Up to 9 minor (unidentified) metabolites were noted, contributing in total to a maximum of 7.6% of recovered radioactivity, none individually exceeding amount of 1.6% at each sampling day. Thus, clomazone seems to be the sole major residue in soil under aerobic conditions. However, in an anaerobic soil environment, the formation of one major metabolite, namely N-[(2-chlorophenyl)-methyl]-3-hydroxy-2,2-dimethyl propionamide, occurred at maximum amounts of 37.9% in 2 different soils assayed.